Reaction: 2,5,6-trihydroxy-3-methylpyridine (MNXM1369183) + 2-oxobut-3-enoic acid (MNXM14335) = H(+) (MNXM1) + 3-methyl-5-hydroxy-6-(3-carboxy-3-oxopropenyl)-1H-2-pyridon (MNXM725942) + H2O (WATER)
Mass and charge balanced.

The same reaction in each source database:
- ModelSEED: H2O + 3-methyl-5-hydroxy-6-(3-carboxy-3-oxopropenyl)-1H-2-pyridon = 2-oxobut-3-enanoate + 2,5,6-trihydroxy-3-methylpyridine

Names: 3-methyl-5-hydroxy-6-(3-carboxy-3-oxopropenyl)-1H-2-pyridon hydratase-aldolase; RXN-645.c
EC numbers: 4.2.1.-
Source identifiers: ModelSEED rxn24161
MetaNetX MNXR197064
